Ndel1 (MGI:MGI:1932915)
Organism: Mus musculus
Type: Gene Ontology causal activity model

Annotated activities:
- Ndel1 has alpha-tubulin binding [direct assay: PMID 18331715]
- Ndel1 has beta-tubulin binding [direct assay: PMID 18331715]
- Ndel1 has microtubule binding [direct assay: PMID 11163259]
- Ndel1 acts causally upstream of or within mitotic centrosome separation [genetic interaction: PMID 17060449]
- Ndel1 acts causally upstream of or within retrograde axonal transport [direct assay: PMID 11163259]
- Ndel1 acts causally upstream of or within neuron projection extension (occurs in neuron; occurs in dorsal root ganglion) [genetic interaction: PMID 19668197]
- Ndel1 acts causally upstream of or within microtubule cytoskeleton organization (occurs in CNS neuron (sensu Vertebrata); occurs in hippocampus) [genetic interaction: PMID 16107726]
- Ndel1 acts causally upstream of or within neuron migration (occurs in hippocampus; results in movement of pyramidal neuron) [genetic interaction: PMID 16107726]
- Ndel1 acts causally upstream of or within central nervous system neuron axonogenesis (occurs in cerebral cortex; occurs in CNS neuron (sensu Vertebrata)) [mutant phenotype: PMID 15208636]
- Ndel1 acts causally upstream of or within inner cell mass cell proliferation (occurs in inner cell mass; acts on population of early embryonic cell (metazoa)) [mutant phenotype: PMID 16107726]
- Ndel1 acts causally upstream of or within activation of GTPase activity [direct assay: PMID 18331715]
- Ndel1 acts causally upstream of or within microtubule cytoskeleton organization (occurs in neuron; occurs in dorsal root ganglion) [genetic interaction: PMID 19668197]
- Ndel1 acts causally upstream of or within nuclear membrane disassembly [sequence similarity: PMID 18809722]
- Ndel1 acts causally upstream of or within vesicle transport along microtubule (occurs in fibroblast) [genetic interaction: PMID 16107726]
- Ndel1 acts causally upstream of or within neuron migration (results in movement of granule cell) [genetic interaction: PMID 16107726]
- Ndel1 acts causally upstream of or within cell migration [mutant phenotype: PMID 18331715]
- Ndel1 acts causally upstream of or within neurofilament cytoskeleton organization [mutant phenotype: PMID 15208636]
- Ndel1 acts causally upstream of or within mitotic centrosome separation (occurs in fibroblast) [mutant phenotype: PMID 17060449]
- Ndel1 acts causally upstream of or within microtubule cytoskeleton organization (occurs in fibroblast) [genetic interaction: PMID 16107726]
- Ndel1 acts causally upstream of or within centrosome localization [mutant phenotype: PMID 18331715]
- Ndel1 has protein binding; input Dctn1 [physical interaction: PMID 18331715]
- Ndel1 has protein binding; input Nefl [physical interaction: PMID 15208636]
- Ndel1 has protein binding [physical interaction: PMID 18983980]
- Ndel1 has protein binding; input Tacc3 [physical interaction: PMID 17060449]
- Ndel1 has protein binding; input Arhgap1 [physical interaction: PMID 18331715]
- Ndel1 has protein binding; input Ywhae [physical interaction: PMID 12796778]
Other statements:
- Ndel1 (located in axon (part of CNS neuron (sensu Vertebrata))) [direct assay: PMID 16203747]
- Ndel1 (located in axon (part of granule cell)) [direct assay: PMID 16203747]
- Ndel1 (located in axon hillock (part of neuron; part of dorsal root ganglion)) [direct assay: PMID 19668197]
- Ndel1 (located in cell leading edge) [direct assay: PMID 18331715]
- Ndel1 (located in centrosome (part of fibroblast)) [direct assay: PMID 17060449]
- Ndel1 (located in centrosome) [direct assay: PMID 16203747]
- Ndel1 (located in microtubule organizing center (part of neuron; part of dorsal root ganglion)) [genetic interaction: PMID 19668197]
- Ndel1 (located in neurofilament cytoskeleton (part of cerebral cortex)) [direct assay: PMID 15208636]
- Ndel1 (located in neurofilament cytoskeleton (part of spinal cord)) [direct assay: PMID 15208636]
- Ndel1 (located in nuclear envelope) [sequence similarity: PMID 18809722]
- Ndel1 (located in synaptic vesicle) [direct assay: PMID 18983980]
- Ndel1 (part of microtubule associated complex) [direct assay: PMID 11163259]
- microtubule cytoskeleton organization (occurs in dorsal root ganglion) [genetic interaction: PMID 19668197]
- microtubule organizing center (part of dorsal root ganglion) [genetic interaction: PMID 19668197]
- neuron projection extension (occurs in dorsal root ganglion) [genetic interaction: PMID 19668197]